Organism: Homo sapiens

Regulation collected from pathway and interaction resources:
1. IRF3 (Interferon regulatory factor 3) activates [this gene product] [HINT, SPIKE; PMID 15502848, 21952047, 12354379]
2. IRF9 (Interferon regulatory factor 9) induces transcription of [this gene product] [ExTRI, HOCOMOCO, KEGG, DoRothEA confidence C; PMID 15145216]
3. STAT1 (Signal transducer and activator of transcription 1-alpha/beta) induces transcription of [this gene product] [ARACNe-GTEx, DoRothEA-A, ENCODE-proximal, ORegAnno, PAZAR, DoRothEA confidence A; PMID 11991981]
4. hsa-miR-203a-3p targets the mRNA of [this gene product] [miRTarBase; PMID 23785202]
5. hsa-miR-4756-5p targets the mRNA of [this gene product] [miRTarBase; PMID 33707417]
6. Binding partners, no direction known: EIF3E [HINT, HPRD, InnateDB, SPIKE; PMID 10644362, 11118224, 15561726, 16189514]; IFIT2 [HINT, IntAct; PMID 21642987, 33961781]; IFIT3 [HINT, HPRD, IntAct, SPIKE; PMID 21642987, 29525521, 30833792, 16189514, 25416956, 27107012, 31515488]

Intercellular roles and location: intracellular

Target: IFIT1
Identifier: P09914
Protein name: Antiviral innate immune response effector IFIT1